Organism: Rattus norvegicus
Source: PhosphoSitePlus regulatory sites

Modified sites with a known effect (1):
- Y985 phosphorylation: QSQPSVKyATLVSNV | function: activity, induced; molecular association, regulation | process: neural plasticity | protein binding: ARHGEF7 (induced) | note: Interaction leads to developmental increase in GABAergic synaptogenesis | PMID 34006608

Protein: Lepr (leptin receptor)
Protein type: Membrane protein, integral; Receptor, cytokine
UniProt: Q62959
